ModelSEED biochemistry: compounds

3'-hydroxy-4'-methoxyisoflavone-7-O-beta-D-glucoside (cpd31776): formula C22H22O10, charge 0, mass 446.41; SMILES COc1ccc(-c2coc3cc(O[C@@H]4O[C@H](CO)[C@@H](O)[C@H](O)[C@H]4O)ccc3c2=O)cc1O; InChIKey WACBUPFEGWUGPB-MIUGBVLSSA-N; synonyms calycosin 7-O-glucoside; calycosin-7-O-beta-D-glucopyranoside; MetaCyc CPD-17611; reaction: UDP-glucose + Calycosin <=> UDP + 3'-hydroxy-4'-methoxyisoflavone-7-O-beta-D-glucoside (rxn47717)
C65 dolichol phosphate (cpd31778): formula C65H107O4P, charge -2, mass 983.532; SMILES CC(C)=CCC/C(C)=C/CC/C(C)=C/CC/C(C)=C\CC/C(C)=C\CC/C(C)=C\CC/C(C)=C\CC/C(C)=C\CC/C(C)=C\CC/C(C)=C\CC/C(C)=C\CC/C(C)=C\CCC(C)CCOP(=O)([O-])[O-]; InChIKey URHGJBAZXJTQEQ-RNQKJOTESA-L; synonyms dolichol-13 phosphate; MetaCyc CPD-17825
(4E,8E,12E,16E)-N,N,4,8,13,17,21-heptamethyldocosa-4,8,12,16,20-pentaen-1-amine (cpd31779): formula C29H52N, charge 1, mass 414.736; SMILES CC(C)=CCC/C(C)=C/CC/C(C)=C/CC/C=C(\C)CC/C=C(\C)CCC[NH+](C)C; InChIKey OBYAAZRQFIVRJS-GUUMBNHASA-O; synonyms 2-azasqualene; AC1L9MHF; DB03874; SQA; MetaCyc CPD-14532
5-methyltetrahydropteroyl di-L-glutamate (cpd31781): formula C25H29N8O9, charge -3, mass 585.552; SMILES CN1c2c(nc(N)[nH]c2=O)NC[C@@H]1CNc1ccc(C(=O)N[C@@H](CCC(=O)N[C@@H](CCC(=O)[O-])C(=O)[O-])C(=O)[O-])cc1; InChIKey VNEFZDDORGCJSD-JYJNAYRXSA-K; synonyms N5-methyl--H4PteGlu2; N5-methyltetrahydropteroyl di-L-glutamate; MetaCyc CPD-17119
N-carbobenzyloxy-L-glutamine (cpd31783): formula C13H15N2O5, charge -1, mass 279.272; SMILES NC(=O)CC[C@H](NC(=O)OCc1ccccc1)C(=O)[O-]; InChIKey JIMLDJNLXLMGLX-JTQLQIEISA-M; MetaCyc CPD-21084; reaction: H2O + H+ + N-carbobenzyloxy-L-glutamine => CO2 + L-Glutamine + Phenylcarbinol (rxn47676)
capsenone (cpd31784): formula C15H22O2, charge 0, mass 234.338; SMILES C=C(C)[C@@H]1CC=C2C(=O)C[C@@H](O)[C@@H](C)[C@@]2(C)C1; InChIKey JMPIHGMURHTQOT-NLRBGTRBSA-N; MetaCyc CPD-20637
3-(4-hydroxy-3-methoxyphenyl)propanoyl-CoA (cpd31785): formula C31H42N7O19P3S, charge -4, mass 941.69; SMILES COc1cc(CCC(=O)SCCNC(=O)CCNC(=O)[C@H](O)C(C)(C)COP(=O)([O-])OP(=O)([O-])OC[C@H]2O[C@@H](n3cnc4c(N)ncnc43)[C@H](O)[C@@H]2OP(=O)([O-])[O-])ccc1O; InChIKey JUUQGRDBWMTHDA-HSJNEKGZSA-J; synonyms dihydroferuloyl-CoA; MetaCyc CPD-21181; ChEBI 140640; reaction: NADPH + H+ + Feruloyl-CoA => NADP + 3-(4-hydroxy-3-methoxyphenyl)propanoyl-CoA (rxn45045)
AG205 (cpd31789): formula C18H14N4O3S2, charge 0, mass 398.454; SMILES COC(=O)c1ccc2nc(NC(=O)CSc3nc4ccccc4[nH]3)sc2c1; InChIKey GFJPDUMPOMYPCX-UHFFFAOYSA-N; MetaCyc CPD-14618
5-bromodeoxyuridine (cpd31791): formula C9H11BrN2O5, charge 0; SMILES O=c1[nH]c(=O)n([C@H]2C[C@H](O)[C@@H](CO)O2)cc1Br; InChIKey WOVKYSAHUYNSMH-RRKCRQDMSA-N; synonyms 5-bromo-2'-deoxyuridine; dBU; MetaCyc CPD0-2633
MIPC-2 (cpd31792): formula C56H109NO17P, charge -1, mass 1099.447; SMILES CCCCCCCCCCCCCCCCCCCCCCCCCC(=O)N[C@@H](COP(=O)([O-])O[C@@H]1[C@H](O)[C@H](O)[C@@H](O)[C@H](O)[C@H]1O[C@@H]1O[C@H](CO)[C@@H](O)[C@H](O)[C@@H]1O)[C@H](O)C(O)CCCCCCCCCCCCCC; InChIKey KMUBDVORXSDBQY-UXTUUIDASA-M; synonyms MIPC-B; Man-1-2-Ins-1-P-Cer(t18:0/26:0); mannose-inositol-P-ceramide-B; mannosylinositol phosphoceramide B (C26); MetaCyc CPD-16392
8beta-hydroxy ilicate (cpd31793): formula C15H23O4, charge -1, mass 267.344; SMILES C=C(C(=O)[O-])[C@H]1CC2C(C)(O)CCC[C@]2(C)C[C@H]1O; InChIKey XSPAHZKHBNZAAH-RNGVLIEWSA-M; synonyms 8beta-hydroxy ilicic acid; MetaCyc CPD-16761
5-methyl-N-(4-nitrophenyl)-1,1-dioxo-1lambda6-thiophene-2-carboxamide (cpd31794): formula C12H10N2O5S, charge 0, mass 294.281; SMILES CC1=CC=C(C(=O)Nc2ccc([N+](=O)[O-])cc2)S1(=O)=O; InChIKey MXFQBXHKRHIMSO-UHFFFAOYSA-N; MetaCyc CPD-19998; reaction: NADPH + O2 + H+ + 5-methyl-N-(4-nitrophenyl)-1-oxo-1lambda4-thiophene-2-carboxamide => H2O + NADP + 5-methyl-N-(4-nitrophenyl)-1,1-dioxo-1lambda6-thiophene-2-carboxamide (rxn43990)
coelenterazine-2-hydroperoxide (cpd31796): formula C26H21N3O4, charge 0, mass 439.47; SMILES O=C1N2C=C(c3ccc(O)cc3)N=C(Cc3ccccc3)C2=NC1(Cc1ccccc1)OO; InChIKey LWDCYZXBIGKPRD-UHFFFAOYSA-N; MetaCyc CPD-20222
9-cis-beta-apo-13-carotenone (cpd31798): formula C18H26O, charge 0, mass 258.403; SMILES CC(=O)/C=C/C=C(C)\C=C\C1=C(C)CCCC1(C)C; InChIKey UBTNVRPIHJRBCI-JCZAXFACSA-N; MetaCyc CPD-21222
2'-deoxyuridine 3'-monophosphate (cpd31800): formula C9H11N2O8P, charge -2, mass 306.168; SMILES O=c1ccn([C@H]2C[C@H](OP(=O)([O-])[O-])[C@@H](CO)O2)c(=O)[nH]1; InChIKey LXKGKXYIAAKOCT-SHYZEUOFSA-L; MetaCyc CPD-15393; reaction: H2O + 2'-deoxyuridine 3'-monophosphate => Phosphate + Deoxyuridine (rxn48452)
keto-cis-mycolate (M. tuberculosis) (cpd31801): formula C82H159O4, charge -1, mass 1209.156; SMILES CCCCCCCCCCCCCCCCCCCCCC[C@@H](C(=O)[O-])[C@H](O)CCCCCCCCCCCCCCCCCC1CC1CCCCCCCCCCCCCCCCC(=O)[C@@H](C)CCCCCCCCCCCCCCCCCC; InChIKey TWLOFRDXDXQZKV-AQBSLDRCSA-M; synonyms keto-cis-mycolic acid (M. tuberculosis); MetaCyc CPD-19457
(-)-3'-methylcatechin (cpd31802): formula C16H16O6, charge 0, mass 304.299; SMILES COc1cc([C@@H]2Oc3cc(O)cc(O)c3C[C@H]2O)ccc1O; InChIKey NJHJXXLBWQXMRO-CJNGLKHVSA-N; MetaCyc CPD-21288; reaction: S-Adenosyl-L-methionine + (-)-Catechin <=> S-Adenosyl-homocysteine + H+ + (-)-3'-methylcatechin (rxn46962)
Ins-1-P-6-Man-beta(1-2)-Ins-1-P-Cer(t18:0/2-OH-24:0) (cpd31803): formula C60H115NO26P2, charge -2, mass 1328.507; SMILES CCCCCCCCCCCCCCCCCCCCCC[C@H](O)C(=O)N[C@@H](COP(=O)([O-])O[C@@H]1[C@H](O)[C@H](O)[C@@H](O)[C@H](O)[C@H]1OC1O[C@H](COP(=O)([O-])O[C@@H]2[C@H](O)[C@H](O)[C@@H](O)[C@H](O)[C@H]2O)[C@@H](O)[C@H](O)[C@@H]1O)[C@H](O)[C@H](O)CCCCCCCCCCCCCC; InChIKey JNTPDJPEDWWEHF-QBIFHJBISA-L; synonyms M(IP)2C-3 (C24); M(IP)2C-C (C24); inositol phosphomannosylinositol phosphoceramide C (18:0/24:0); inositol phosphomannosylinositol phosphoceramide C (C24); MetaCyc CPD-16369
(13R)-ent-8,13-epoxylabd-14-ene (cpd31806): formula C20H34O, charge 0, mass 290.488; SMILES C=C[C@@]1(C)CC[C@@H]2[C@](C)(CCC3C(C)(C)CCC[C@]32C)O1; InChIKey IGGWKHQYMAJOHK-XUAUSBRGSA-N; synonyms ent-13-epi-manoyl oxide; MetaCyc CPD-20258; reaction: ent-8alpha-hydroxylabd-13-en-15-yl diphosphate => PPi + (13R)-ent-8,13-epoxylabd-14-ene (rxn42001)
4-nitrophenyl-alpha-D-galactopyranoside (cpd31807): formula C12H15NO8, charge 0, mass 301.252; SMILES O=[N+]([O-])c1ccc(O[C@H]2O[C@H](CO)[C@H](O)[C@H](O)[C@H]2O)cc1; InChIKey IFBHRQDFSNCLOZ-IIRVCBMXSA-N; synonyms 4-nitrophenyl-alpha-D-galactoside; p-nitrophenyl-alpha-D-galactopyranoside; p-nitrophenyl-alpha-D-galactoside; pNPalphaGal; MetaCyc CPD0-2500; reaction: H2O + 4-nitrophenyl-alpha-D-galactopyranoside <=> Galactose + PNP (rxn46518)
(R)-3-amino-3-(4-hydroxyphenyl)propanoate (cpd31808): formula C9H11NO3, charge 0, mass 181.191; SMILES [NH3+][C@H](CC(=O)[O-])c1ccc(O)cc1; InChIKey JYPHNHPXFNEZBR-MRVPVSSYSA-N; synonyms (R)-3-amino-3-(4-hydroxyphenyl)propanoic acid; (R)-beta-tyrosine; MetaCyc CPD-16630
(Z)-4-methyloct-3-enoate (cpd31810): formula C9H15O2, charge -1, mass 155.216; SMILES CCCC/C(C)=C\CC(=O)[O-]; InChIKey GRTXIEYPSMTXPB-VURMDHGXSA-M; synonyms (3Z)-4-methyloct-3-enoate; MetaCyc CPD-21091
4'-O-demethylsordarin (cpd31811): formula C26H37O8, charge -1, mass 477.573; SMILES CC(C)C1=C[C@@H]2C[C@@]3(C=O)[C@@H]4CC[C@@H](C)[C@H]4C[C@@]2(CO[C@@H]2O[C@H](C)[C@@H](O)[C@@H](O)[C@@H]2O)[C@]13C(=O)[O-]; InChIKey YTWDSZAPPKUSFS-SDLVIFNWSA-M; MetaCyc CPD-20459; reaction: sordaricin + GDP-6-deoxy-alpha-D-altrose <=> GDP + H+ + 4'-O-demethylsordarin (rxn44523)
(+)-episesamin (cpd31814): formula C20H18O6, charge 0, mass 354.359; SMILES c1cc2c(cc1[C@H]1OC[C@H]3[C@@H]1CO[C@H]3c1ccc3c(c1)OCO3)OCO2; InChIKey PEYUIKBAABKQKQ-WZBLMQSHSA-N; MetaCyc CPD-19802
faropenem (cpd31816): formula C12H14NO5S, charge -1, mass 284.306; SMILES C[C@@H](O)[C@H]1C(=O)N2C(C(=O)[O-])=C([C@H]3CCCO3)S[C@H]12; InChIKey HGGAKXAHAYOLDJ-FHZUQPTBSA-M; MetaCyc CPD0-2597
rhizocticin C (cpd31817): formula C17H33N6O7P, charge 0, mass 464.457; SMILES CCC(C)[C@H]([NH3+])C(=O)N[C@@H](CCC[NH+]=C(N)N)C(=O)N[C@@H](/C=C\CP(=O)([O-])O)C(=O)[O-]; InChIKey XXASIZMFBGMRJL-VVBQBQNHSA-N; MetaCyc CPD-16812
sucrose mono-4-isobutanoate (cpd31821): formula C16H28O12, charge 0, mass 412.39; SMILES CC(C)C(=O)O[C@H]1[C@H](O)[C@@H](O)[C@@H](O[C@]2(CO)O[C@H](CO)[C@@H](O)[C@@H]2O)O[C@@H]1CO; InChIKey XDCGLMGQYMZCGQ-JXBHDTGASA-N; synonyms 4-(isobutanoyl)sucrose; sucrose-4-isobutanoate; MetaCyc CPD-19017; reaction: Sucrose + Isobutyryl-CoA <=> CoA + sucrose mono-4-isobutanoate (rxn59606)
x-dman-HEX-x:x (cpd31822): MetaCyc X-DMAN-HEX-X:X
2,3-methylenedioxynaphthalene (cpd31825): formula C11H8O2, charge 0, mass 172.183; SMILES c1ccc2cc3c(cc2c1)OCO3; InChIKey NWRWWWMEZJKVCS-UHFFFAOYSA-N; synonyms naphtho[2,3-d]-1,3-dioxole; MetaCyc CPD-17547
3-({[(2R,3R)-3-carbamoyloxiran-2-yl]carbonyl}amino)-L-alanine (cpd31826): formula C7H11N3O5, charge 0, mass 217.181; SMILES NC(=O)C1OC1C(=O)N[C@@H](C[NH3+])C(=O)[O-]; InChIKey NEROFFUGAIRXGM-WXJVFSNFSA-N; MetaCyc CPD-17545; reaction: ATP + L-Valine + 3-({[(2R,3R)-3-carbamoyloxiran-2-yl]carbonyl}amino)-L-alanine <=> ADP + Phosphate + H+ + 3-({[(2R,3R)-3-carbamoyloxiran-2-yl]carbonyl}amino)-L-alanyl-L-valine (rxn43055)
2,4-dimethylarachidate (cpd31831): formula C22H43O2, charge -1, mass 339.58; SMILES CCCCCCCCCCCCCCCCC(C)CC(C)C(=O)[O-]; InChIKey COAODRXSFBPEHK-UHFFFAOYSA-M; synonyms 2,4-dimethyleicosanoate; 2,4-dimethyleicosanoic acid; 2,4-dimethylicosanoate; 2,4-dimethylicosanoic acid; C22-mycosanoate; C22-mycosanoic acid; MetaCyc CPD-18591
[(1S)-1-acetamidoethyl]phosphonate (cpd31833): formula C4H9NO4P, charge -1, mass 165.085; SMILES CC(=O)N[C@H](C)P(=O)([O-])O; InChIKey OWNNFWRGXJDEEX-BYPYZUCNSA-M; synonyms (S)-1-(N-acetylamino)ethylphosphonate; hydrogen [(1S)-1-acetamidoethyl]phosphonate; MetaCyc CPD-19240; ChEBI 134099; reaction: Acetyl-CoA + [(S)-1-aminoethyl]phosphonate => CoA + [(1S)-1-acetamidoethyl]phosphonate (rxn43248)
benzoyl-pyrrothine (cpd31834): formula C13H10N2O2S2, charge 0, mass 290.354; SMILES Cn1c2cssc-2c(NC(=O)c2ccccc2)c1=O; InChIKey VQVYTYBHAGLZNJ-UHFFFAOYSA-N; MetaCyc CPD-17937; reaction: Benzoyl-CoA + pyrrothine => CoA + benzoyl-pyrrothine (rxn43523)
b-PEN-1:4 (cpd31837): synonyms beta-Pen; MetaCyc B-PEN-1:4
(3R,4R)-3-[(1S)-1-hydroxyhexyl]-4-(hydroxymethyl)oxolan-2-one (cpd31840): formula C11H20O4, charge 0, mass 216.277; SMILES CCCCC[C@H](O)[C@@H]1C(=O)OC[C@H]1CO; InChIKey ONFPUQOPHZOEKF-KXUCPTDWSA-N; synonyms VB-C; virginiae butanolide C; MetaCyc CPD-19909
blastmycetin D (cpd31841): formula C28H43N3O3, charge 0, mass 469.666; SMILES C=CC(C)(CCC(C)(O)C(C)C)c1ccc2c3c(c[nH]c13)C[C@@H](CO)NC(=O)[C@H](C(C)C)N2C; InChIKey SGRJIMVSBPLGOV-BMNPVRIOSA-N; MetaCyc CPD-18344
omega-saturated C55 dolichol phosphate oligosaccharide (cpd31844): formula C55H93O4PR, charge -1; SMILES *OP(=O)([O-])OCCC(C)CC/C=C(/C)CC/C=C(/C)CC/C=C(/C)CC/C=C(/C)CC/C=C(/C)CC/C=C(/C)CC/C=C(/C)CC/C=C(\C)CC/C=C(\C)CCCC(C)C; synonyms a dolichyl phosphooligosaccharide; omega-saturated dolichol-11 phosphate  oligosaccharide; MetaCyc CPD-18236, Dolichyl-phosphooligosaccharides; reaction: Protein-L-Asparagine + omega-saturated C55 dolichol phosphate oligosaccharide <=> H+ + Glycoprotein-Asn-oligosaccharides + omega-saturated C55 dolichol phosphate (rxn44207)
(3R)-3-[(1S)-1-hydroxy-5-methylhexyl]-4-(hydroxymethyl)oxolan-2-one (cpd31845): formula C12H22O4, charge 0, mass 230.303; SMILES CC(C)CCC[C@H](O)[C@@H]1C(=O)OC[C@H]1CO; InChIKey MZARLLPKPUWXEX-OUAUKWLOSA-N; synonyms VB-A; virginiae butanolide A; MetaCyc CPD-19907; reaction: NADP + (3R)-3-[(1S)-1-hydroxy-5-methylhexyl]-4-(hydroxymethyl)oxolan-2-one <=> NADPH + H+ + (4R)-4-(hydroxymethyl)-3-(5-methylhexanoyl)oxolan-2-one (rxn47800)
4-{[(2R,3R,4S,5R)-5-acetamido-4,6-dihydroxy-2-methyloxan-3-yl]carbamoyl}-2-oxobutanoate (cpd31846): formula C13H19N2O8, charge -1, mass 331.302; SMILES CC(=O)N[C@H]1C(O)O[C@H](C)[C@H](NC(=O)CCC(=O)C(=O)[O-])[C@@H]1O; InChIKey MVJGLNHYZCBMLN-DDDNBPGNSA-M; synonyms D-FucNAc-4N-(2)-oxoglutarate; yelosamine; MetaCyc CPD-19694